Organism: Bartonella bacilliformis (strain ATCC 35685 / KC583 / Herrer 020/F12,63)

Sub-pathway: L-seryl-tRNA(Sec) from L-serine and tRNA(Sec)
Step 1 of 1: Serine--tRNA ligase, gene serS (BARBAKC583_0519), UniProt A1US81, EC 6.1.1.11
  tRNA(Ser) + L-serine + ATP = L-seryl-tRNA(Ser) + AMP + diphosphate + H(+) [RHEA:12292]
  tRNA(Sec) + L-serine + ATP = L-seryl-tRNA(Sec) + AMP + diphosphate + H(+) [RHEA:42580]
  Location: Cytoplasm
  Evidence for the pathway: by sequence model

Pathway: selenocysteinyl-tRNA(Sec) biosynthesis (aminoacyl-trna biosynthesis) in Bartonella bacilliformis (strain ATCC 35685 / KC583 / Herrer 020/F12,63).
